MNXR196438: reaction in the MetaNetX namespace

Reaction: (1R,6R)-1,2,5,5a,6,7-hexahydrophenazine-1,6-dicarboxylate (MNXM1372573) + H(+) (MNXM1) + H2O (WATER) = (1R,5aS,6R)-4a-Hydroxy-1,4,4a,5,5a,6,9,10a-octahydrophenazine-1,6-dicarboxylate (MNXM163023)
Mass and charge balanced.
Compounds:
- (1R,6R)-1,2,5,5a,6,7-hexahydrophenazine-1,6-dicarboxylate (MNXM1372573; seedM:cpd23680), C14H13N2O4, charge -1, SMILES O=C([O-])C1=CC=CC2=C1NC1CC=C[C@@H](C(=O)[O-])[C@@H]1[NH2+]2
- H(+) (MNXM1; mnx:PROTON), H, charge 1, SMILES [H+]
- H2O (WATER; mnx:WATER), H2O, charge 0, SMILES [H]O[H]
- (1R,5aS,6R)-4a-Hydroxy-1,4,4a,5,5a,6,9,10a-octahydrophenazine-1,6-dicarboxylate (MNXM163023; chebi:176942), C14H16N2O5, charge 0, SMILES O=C(O)[C@@H]1C=CCC2(O)N[C@@H]3C(=NC12)CC=C[C@H]3C(=O)O

The same reaction in each source database:
- ModelSEED rxn43190: (1R,5aS,6R)-4a-hydroxy-1,4,4a,5,5a,6,9,10a-octahydrophenazine-1,6-dicarboxylate = H2O + H+ + (1R,6R)-1,2,5,5a,6,7-hexahydrophenazine-1,6-dicarboxylate
